One subsystem of iUTI89_1310, a genome-scale metabolic model of Escherichia coli UTI89: 7 reactions.

Boundary reactions, cytosol, leaves the system: P-Cresol; 5'-deoxyribose; Aminoacetaldehyde; S-Adenosyl-4-methylthio-2-oxobutanoate; (2R,4S)-2-methyl-2,3,3,4-tetrahydroxytetrahydrofuran; Oxamate.

Boundary reactions, periplasm, leaves the system: 2 3 2'3' Tetrakis beta hydroxymyristoyl D glucosaminyl 1 6 beta D glucosamine 1 4' bisphosphate.

Subsystem: Intracellular demand